MNXR152734: L arabinitol transport via passive diffusion

Reaction: (S)-lactaldehyde (MNXM732880) [side 1] = (S)-lactaldehyde (MNXM732880) [side 2]
Mass and charge balanced. Transport between compartments.
Compounds:
- (S)-lactaldehyde (MNXM732880; chebi:18041), C3H6O2, charge 0, SMILES C[C@H](O)C=O

The same reaction in each source database:
- BiGG ABTt_1 (L arabinitol transport via passive diffusion): L Arabinitol C5H12O5 [cytosol] = L Arabinitol C5H12O5 [extracellular]
- BiGG EX_abt__L_e (L Arabinitol exchange): L Arabinitol C5H12O5 [model boundary] = L Arabinitol C5H12O5 [extracellular]
- BiGG HMR_8505 (HMR 8505): L-Lactaldehyde [mitochondrion] = L-Lactaldehyde [cytosol]
- VMH HMR_8505: (S)-lactaldehyde [cytosol] => (S)-lactaldehyde [mitochondrion]
